Drug group: Loxoprofen
KEGG drug group DG01251

[Class]
* Anti-inflammatory
* DG01504  Nonsteroidal anti-inflammatory drug (NSAID)
* DG01908  Anti-inflammatory drug, propionic acid derivative

[Members]
* D08149  Loxoprofen (INN)
* D01709  Loxoprofen sodium hydrate (JP19)  <JP>

[Comment]
* ATC code: M01AE19 M02AA31
